Dichlorodiphenyl Dichloroethylene
Danio rerio, Comparative Toxicogenomics Database, MeSH D003633

Dichlorodiphenyl Dichloroethylene results in increased expression of mRNA:
- crhb, dio1, dio3a, dio3b, pax8, slc5a5, tg, thpo, tshba, ugt1ab (PMID 31518776)
- cidea, gadd45ab, gadd45ga, socs3a, tbx5a (PMID 36280156)

Dichlorodiphenyl Dichloroethylene results in decreased expression of mRNA:
- bcl2b, bmp10, efnb2a, gsap, il17d, notch1a, notch1b, tbx2b (PMID 36280156)
- dio2, thraa, thrb, ttr (PMID 31518776)

Dichlorodiphenyl Dichloroethylene results in increased activity of protein:
- esr1 (PMID 18801367)

Interactions in context:
- Dichlorodiphenyl Dichloroethylene inhibits the reaction [[6-fluorotestosterone co-treated with Norgestrel] binds to and results in increased activity of AR protein] (PMID 33049310)
- Dichlorodiphenyl Dichloroethylene binds to and results in increased activity of ESR2A protein (PMID 33049310)
- Dichlorodiphenyl Dichloroethylene binds to and results in increased activity of ESR2B protein (PMID 33049310)

Effects on cell and tissue processes:
- Dichlorodiphenyl Dichloroethylene results in increased apoptotic process, in Embryonic Structures (PMID 24576310)
- Dichlorodiphenyl Dichloroethylene affects body morphogenesis, in Spine (PMID 31518776)
- Dichlorodiphenyl Dichloroethylene affects body morphogenesis, in Heart (PMID 31518776)
- Dichlorodiphenyl Dichloroethylene affects body morphogenesis, in Yolk Sac (PMID 31518776)
- Dichlorodiphenyl Dichloroethylene results in increased negative regulation of cell proliferation involved in heart morphogenesis, in Myocytes, Cardiac (PMID 36280156)
- Dichlorodiphenyl Dichloroethylene results in increased positive regulation of apoptotic process, in Myocytes, Cardiac (PMID 36280156)
- Dichlorodiphenyl Dichloroethylene results in increased positive regulation of heart rate, in Heart (PMID 36280156)
- Dichlorodiphenyl Dichloroethylene affects thyroid hormone metabolic process, in Embryo, Nonmammalian (PMID 31518776)
- [Dichlorodiphenyl Dichloroethylene affects thyroid hormone metabolic process] which results in decreased abundance of Thyroxine, in Embryo, Nonmammalian (PMID 31518776)
- [Dichlorodiphenyl Dichloroethylene affects thyroid hormone metabolic process] which results in decreased abundance of Triiodothyronine, in Embryo, Nonmammalian (PMID 31518776)
- Dichlorodiphenyl Dichloroethylene affects ventricular cardiac muscle tissue morphogenesis, in Heart Ventricles (PMID 36280156)
